RCBTB2 (regulator of chromosome condensation (RCC1) and BTB (POZ) domain containing protein 2)
Signalling relations curated in SPIKE. Organism: Homo sapiens.

Interacts with: RCBTB2 (Y2H) [PMID 16189514]; RCBTB2 (Y2H) [PMID 16189514]; COPS4 (IP) [PMID 16189514]